Estradiol (part 14 of 14)
Rattus norvegicus, Comparative Toxicogenomics Database, MeSH D004958

- Taurine inhibits the reaction [[cyhalothrin affects estrogen metabolic process] which results in decreased abundance of Estradiol] (PMID 29506456)
- [tebuconazole results in increased estrogen metabolic process] which results in decreased abundance of Estradiol, in Placenta (PMID 33049508)
- Vitamin E inhibits the reaction [[Doxorubicin affects estrogen metabolic process] which results in decreased abundance of Estradiol], in Serum (PMID 32810592)
- [Dibutyl Phthalate affects estrogen secretion] which results in decreased abundance of Estradiol, in Serum (PMID 30310660)
- [ulipristal affects estrogen secretion] which results in increased abundance of Estradiol, in Plasma (PMID 38458359)
- Estradiol inhibits the reaction [Cisplatin affects estrous cycle], in Vagina (PMID 36567042)
- Estradiol affects female mating behavior (PMID 28176338)
- [Carbon Tetrachloride results in decreased glucuronosyltransferase activity] which results in decreased glucuronidation of Estradiol, in Microsomes, Liver (PMID 32380060)
- Estradiol affects glutathione metabolic process, in Uterus (PMID 32228192)
- [Estradiol affects glutathione metabolic process] which results in decreased abundance of Glutathione, in Uterus (PMID 32228192)
- Febuxostat inhibits the reaction [[Estradiol affects glutathione metabolic process] which results in decreased abundance of Glutathione], in Uterus (PMID 32228192)
- Estradiol inhibits the reaction [[Paraquat results in increased hydrogen peroxide biosynthetic process] which results in increased abundance of Hydrogen Peroxide], in Hippocampus, Neurons, Cells, Cultured (PMID 31715309)
- [BDNF protein co-treated with MF63 compound co-treated with Estradiol] inhibits the reaction [[Paraquat affects hydrogen peroxide metabolic process] which results in increased abundance of Hydrogen Peroxide], in Hippocampus, Neurons, Cells, Cultured (PMID 32738378)
- [BDNF protein co-treated with MF63 compound] promotes the reaction [Estradiol inhibits the reaction [[Paraquat affects hydrogen peroxide metabolic process] which results in increased abundance of Hydrogen Peroxide]], in Hippocampus, Neurons, Cells, Cultured (PMID 32738378)
- Estradiol inhibits the reaction [[Paraquat affects hydrogen peroxide metabolic process] which results in increased abundance of Hydrogen Peroxide], in Hippocampus, Neurons, Cells, Cultured (PMID 32738378)
- [Estradiol co-treated with Testosterone] results in increased leukocyte migration involved in immune response, in Prostate (PMID 26496021)
- [BDNF protein co-treated with MF63 compound co-treated with Estradiol] inhibits the reaction [[Paraquat affects lipid catabolic process] which results in increased abundance of Malondialdehyde], in Hippocampus, Neurons, Cells, Cultured (PMID 32738378)
- [BDNF protein co-treated with MF63 compound] promotes the reaction [Estradiol inhibits the reaction [[Paraquat affects lipid catabolic process] which results in increased abundance of Malondialdehyde]], in Hippocampus, Neurons, Cells, Cultured (PMID 32738378)
- Estradiol inhibits the reaction [[Paraquat affects lipid catabolic process] which results in increased abundance of Malondialdehyde], in Hippocampus, Neurons, Cells, Cultured (PMID 32738378)
- Estradiol inhibits the reaction [[Paraquat results in increased lipid catabolic process] which results in increased abundance of Malondialdehyde], in Hippocampus, Neurons, Cells, Cultured (PMID 31715309)
- Estradiol inhibits the reaction [[Cisplatin results in increased lipid oxidation] which results in increased abundance of Malondialdehyde], in Ovary (PMID 36567042)
- Estradiol inhibits the reaction [Nerve Growth Factors deficiency results in increased lipid oxidation], in Hippocampus, Neurons, Cells, Cultured (PMID 10428045)
- Estradiol inhibits the reaction [[Nerve Growth Factors deficiency results in increased lipid oxidation] which results in increased abundance of Thiobarbituric Acid Reactive Substances], in Hippocampus, Neurons, Cells, Cultured (PMID 10428045)
- [Estradiol affects social behavior] which results in increased locomotion (PMID 29108778)
- Estradiol affects male meiosis I, in Seminiferous Epithelium (PMID 23788033)
- Fulvestrant inhibits the reaction [Estradiol affects male meiosis I], in Seminiferous Epithelium (PMID 23788033)
- Estradiol results in increased mammary gland duct morphogenesis, in Mammary Glands, Animal (PMID 25786527)
- Estradiol results in increased meiotic cell cycle checkpoint signaling, in Spermatocytes (PMID 23788033)
- Fulvestrant inhibits the reaction [Estradiol results in increased meiotic cell cycle checkpoint signaling], in Spermatocytes (PMID 23788033)
- Estradiol results in increased meiotic DNA double-strand break formation, in Spermatocytes (PMID 23788033)
- Estradiol inhibits the reaction [[Ascorbic Acid co-treated with [Adenosine Diphosphate co-treated with ferric chloride]] results in increased membrane lipid catabolic process], in Microsomes, Liver (PMID 9303565)
- Estradiol inhibits the reaction [sodium arsenite results in increased membrane lipid catabolic process], in Brain (PMID 20633106)
- Estradiol inhibits the reaction [tert-Butylhydroperoxide results in increased membrane lipid catabolic process], in Microsomes, Liver (PMID 9303565)
- [Estradiol co-treated with Tamoxifen] inhibits the reaction [15-Hydroxy-11 alpha,9 alpha-(epoxymethano)prosta-5,13-dienoic Acid results in increased muscle contraction], in Aorta (PMID 28138957)
- [Chlorpyrifos results in increased negative regulation of estradiol secretion] which results in decreased secretion of Estradiol, in Serum (PMID 26518068)
- [Diethylhexyl Phthalate results in increased negative regulation of estradiol secretion] which results in decreased abundance of Estradiol, in Uterus (PMID 36435455)
- Estradiol results in increased negative regulation of glutathione biosynthetic process, in Cervix Uteri (PMID 38166460)
- 1H-(1,2,4)oxadiazolo(4,3-a)quinoxalin-1-one inhibits the reaction [Hemin inhibits the reaction [[Nicotine co-treated with Estradiol] promotes the reaction [Phenylephrine results in increased negative regulation of heart rate involved in baroreceptor response to increased systemic arterial blood pressure]]], in Cardiovascular System (PMID 26597895)
- 2-(2-amino-3-methoxyphenyl)-4H-1-benzopyran-4-one inhibits the reaction [Hemin inhibits the reaction [[Nicotine co-treated with Estradiol] promotes the reaction [Phenylephrine results in increased negative regulation of heart rate involved in baroreceptor response to increased systemic arterial blood pressure]]], in Cardiovascular System (PMID 26597895)
- Estradiol inhibits the reaction [Phenylephrine results in increased negative regulation of heart rate involved in baroreceptor response to increased systemic arterial blood pressure], in Cardiovascular System (PMID 26597895)
- Fulvestrant inhibits the reaction [Estradiol inhibits the reaction [Phenylephrine results in increased negative regulation of heart rate involved in baroreceptor response to increased systemic arterial blood pressure]], in Cardiovascular System (PMID 26597895)
- Fulvestrant inhibits the reaction [Hemin inhibits the reaction [[Nicotine co-treated with Estradiol] promotes the reaction [Phenylephrine results in increased negative regulation of heart rate involved in baroreceptor response to increased systemic arterial blood pressure]]], in Cardiovascular System (PMID 26597895)
- Hemin inhibits the reaction [[Nicotine co-treated with Estradiol] promotes the reaction [Phenylephrine results in increased negative regulation of heart rate involved in baroreceptor response to increased systemic arterial blood pressure]], in Cardiovascular System (PMID 26597895)
- [Nicotine co-treated with Estradiol] promotes the reaction [Phenylephrine results in increased negative regulation of heart rate involved in baroreceptor response to increased systemic arterial blood pressure], in Cardiovascular System (PMID 26597895)
- Nicotine inhibits the reaction [Estradiol inhibits the reaction [Phenylephrine results in increased negative regulation of heart rate involved in baroreceptor response to increased systemic arterial blood pressure]], in Cardiovascular System (PMID 26597895)
- Wortmannin inhibits the reaction [Hemin inhibits the reaction [[Nicotine co-treated with Estradiol] promotes the reaction [Phenylephrine results in increased negative regulation of heart rate involved in baroreceptor response to increased systemic arterial blood pressure]]], in Cardiovascular System (PMID 26597895)
- Estradiol results in increased negative regulation of multicellular organism growth, in Body Regions (PMID 29454887)
- Estradiol results in increased negative regulation of organ growth, in Kidney (PMID 32145629)
- Estradiol results in increased negative regulation of organ growth, in Brain (PMID 32145629)
- Estradiol affects neurogenesis, in Fetus, Hypothalamus, Cells, Cultured (PMID 17761398)
- Estradiol promotes the reaction [[NGF protein co-treated with ESR1 protein] results in increased neuron projection development], in PC12 Cells (PMID 25048912)
- Estradiol results in increased nitrate metabolic process, in Cervix Uteri (PMID 38166460)
- Estradiol inhibits the reaction [[Cisplatin affects ovarian follicle development] which results in increased ovarian follicle atresia], in Ovarian Follicle (PMID 36567042)
- Estradiol affects ovarian follicle development, in Ovarian Follicle (PMID 22777679)
- [Estradiol affects ovarian follicle development] which affects primary follicle stage, in Ovarian Follicle (PMID 22777679)
- Estradiol results in increased phosphatidylserine exposure on apoptotic cell surface, in Spermatogonia, Spermatocytes, Spermatids, Cells, Cultured (PMID 15545282)
- Tamoxifen inhibits the reaction [Estradiol results in increased phosphatidylserine exposure on apoptotic cell surface], in Spermatogonia, Spermatocytes, Spermatids, Cells, Cultured (PMID 15545282)
- Estradiol results in increased positive regulation of calcium ion import across plasma membrane, in Testis (PMID 29476780)
- Fulvestrant inhibits the reaction [Estradiol results in increased positive regulation of calcium ion import across plasma membrane], in Testis (PMID 29476780)
- Acetylcysteine inhibits the reaction [Estradiol results in increased positive regulation of cell death], in Spermatogonia, Spermatocytes, Spermatids, Cells, Cultured (PMID 15545282)
- Estradiol results in increased positive regulation of cell death, in Spermatogonia, Spermatocytes, Spermatids, Cells, Cultured (PMID 15545282)
- FASLG protein promotes the reaction [Estradiol results in increased positive regulation of cell death], in Spermatogonia, Spermatocytes, Spermatids, Cells, Cultured (PMID 15545282)
- manganese(III)-tetrakis(4-benzoic acid)porphyrin inhibits the reaction [Estradiol results in increased positive regulation of cell death], in Spermatogonia, Spermatocytes, Spermatids, Cells, Cultured (PMID 15545282)
- Tamoxifen inhibits the reaction [Estradiol results in increased positive regulation of cell death], in Spermatogonia, Spermatocytes, Spermatids, Cells, Cultured (PMID 15545282)
- 9,10-Dimethyl-1,2-benzanthracene promotes the reaction [Estradiol results in increased positive regulation of cell population proliferation], in Uterus (PMID 26945725)
- Estradiol affects positive regulation of cell population proliferation, in Mammary Glands, Animal (PMID 23288143)
- [Estradiol co-treated with bisphenol AF] promotes the reaction [Triiodothyronine results in increased positive regulation of cell population proliferation], in Pituitary Gland, Cell Line (PMID 30099086)
- [Estradiol co-treated with bisphenol AF] results in increased positive regulation of cell population proliferation, in Pituitary Gland, Cell Line (PMID 30099086)
- [Estradiol co-treated with bisphenol A] promotes the reaction [Triiodothyronine results in increased positive regulation of cell population proliferation], in Pituitary Gland, Cell Line (PMID 30099086)
- [Estradiol co-treated with bisphenol A] results in increased positive regulation of cell population proliferation, in Pituitary Gland, Cell Line (PMID 30099086)
- Estradiol results in increased positive regulation of cell population proliferation, in Mammary Glands, Animal, Epithelium (PMID 25786527)
- Estradiol results in increased positive regulation of cell population proliferation, in Uterus (PMID 26945725)
- Estradiol results in increased positive regulation of cell population proliferation, in Pituitary Gland, Cell Line (PMID 30099086)
- Isoflavones inhibits the reaction [Estradiol affects positive regulation of cell population proliferation], in Mammary Glands, Animal (PMID 23288143)
- Plant Preparations inhibits the reaction [9,10-Dimethyl-1,2-benzanthracene promotes the reaction [Estradiol results in increased positive regulation of cell population proliferation]], in Uterus (PMID 26945725)
- bisphenol A inhibits the reaction [Estradiol results in increased positive regulation of dendritic spine development], in Hippocampus, Neurons, Cells, Cultured (PMID 29278848)
- Estradiol results in increased positive regulation of dendritic spine development, in Hippocampus, Neurons, Cells, Cultured (PMID 29278848)
- Fulvestrant inhibits the reaction [Estradiol results in increased positive regulation of dendritic spine development], in Hippocampus, Neurons, Cells, Cultured (PMID 29278848)
- Estradiol results in increased positive regulation of epithelial cell proliferation, in Uterus (PMID 27463640)
- Aminoglutethimide inhibits the reaction [[Testosterone results in increased positive regulation of estrogen biosynthetic process] which results in increased chemical synthesis of Estradiol], in Ovary, Subcellular Fractions (PMID 21259292)
- Anastrozole inhibits the reaction [[Testosterone results in increased positive regulation of estrogen biosynthetic process] which results in increased chemical synthesis of Estradiol], in Ovary, Subcellular Fractions (PMID 21259292)
- formestane inhibits the reaction [[Testosterone results in increased positive regulation of estrogen biosynthetic process] which results in increased chemical synthesis of Estradiol], in Ovary, Subcellular Fractions (PMID 21259292)
- [Testosterone results in increased positive regulation of estrogen biosynthetic process] which results in increased chemical synthesis of Estradiol, in Ovary, Subcellular Fractions (PMID 21259292)
- [pronamide results in increased positive regulation of estrogen secretion] which results in increased secretion of Estradiol, in Serum (PMID 25846364)
- bisphenol A inhibits the reaction [Estradiol results in increased positive regulation of excitatory postsynaptic potential], in Dentate Gyrus (PMID 28255459)
- Estradiol results in increased positive regulation of excitatory postsynaptic potential, in Dentate Gyrus (PMID 28255459)
- Acetylcysteine inhibits the reaction [Estradiol results in increased positive regulation of hydrogen peroxide biosynthetic process], in Spermatogonia, Spermatocytes, Spermatids, Cells, Cultured (PMID 15545282)
- Estradiol results in increased positive regulation of hydrogen peroxide biosynthetic process, in Spermatogonia, Spermatocytes, Spermatids, Cells, Cultured (PMID 15545282)
- Tamoxifen inhibits the reaction [Estradiol results in increased positive regulation of hydrogen peroxide biosynthetic process], in Spermatogonia, Spermatocytes, Spermatids, Cells, Cultured (PMID 15545282)
- Estradiol results in increased positive regulation of intracellular estrogen receptor signaling pathway, in PC12 Cells (PMID 24437944)
- Estradiol results in increased positive regulation of lipid catabolic process, in Cervix Uteri (PMID 38166460)
- Estradiol inhibits the reaction [bisphenol A results in increased positive regulation of long-term synaptic potentiation], in Dentate Gyrus (PMID 28255459)
- Acetylcysteine inhibits the reaction [Estradiol results in increased positive regulation of mitochondrial membrane potential], in Spermatogonia, Spermatocytes, Spermatids, Cells, Cultured (PMID 15545282)
- Estradiol inhibits the reaction [Nerve Growth Factors deficiency results in decreased positive regulation of mitochondrial membrane potential], in Hippocampus, Neurons, Cells, Cultured (PMID 10428045)
- Estradiol results in increased positive regulation of mitochondrial membrane potential, in Spermatogonia, Spermatocytes, Spermatids, Cells, Cultured (PMID 15545282)
- FASLG protein promotes the reaction [Estradiol results in increased positive regulation of mitochondrial membrane potential], in Spermatogonia, Spermatocytes, Spermatids, Cells, Cultured (PMID 15545282)
- manganese(III)-tetrakis(4-benzoic acid)porphyrin inhibits the reaction [Estradiol results in increased positive regulation of mitochondrial membrane potential], in Spermatogonia, Spermatocytes, Spermatids, Cells, Cultured (PMID 15545282)
- pimagedine inhibits the reaction [Estradiol results in increased positive regulation of mitochondrial membrane potential], in Spermatogonia, Spermatocytes, Spermatids, Cells, Cultured (PMID 15545282)
- Tamoxifen inhibits the reaction [Estradiol results in increased positive regulation of mitochondrial membrane potential], in Spermatogonia, Spermatocytes, Spermatids, Cells, Cultured (PMID 15545282)
- Estradiol results in increased positive regulation of multicellular organism growth, in Body Regions (PMID 32145629)
- Estradiol inhibits the reaction [Excitatory Amino Acid Agonists results in increased positive regulation of neuron apoptotic process], in Cerebral Cortex, Neural Stem Cells, Cells, Cultured (PMID 29425760)
- Estradiol inhibits the reaction [Nerve Growth Factors deficiency results in increased positive regulation of neuron apoptotic process], in Hippocampus, Neurons, Cells, Cultured (PMID 10428045)
- Acetylcysteine inhibits the reaction [Estradiol results in increased positive regulation of nitric oxide biosynthetic process], in Spermatogonia, Spermatocytes, Spermatids, Cells, Cultured (PMID 15545282)
- Estradiol results in increased positive regulation of nitric oxide biosynthetic process, in Spermatogonia, Spermatocytes, Spermatids, Cells, Cultured (PMID 15545282)
- pimagedine inhibits the reaction [Estradiol results in increased positive regulation of nitric oxide biosynthetic process], in Spermatogonia, Spermatocytes, Spermatids, Cells, Cultured (PMID 15545282)
- Tamoxifen inhibits the reaction [Estradiol results in increased positive regulation of nitric oxide biosynthetic process], in Spermatogonia, Spermatocytes, Spermatids, Cells, Cultured (PMID 15545282)
- Estradiol results in increased positive regulation of organ growth, in Uterus (PMID 25786527, 27463640, 27473340)
- Estradiol results in increased positive regulation of organ growth, in Pituitary Gland (PMID 29769550)
- Estradiol results in increased positive regulation of organ growth, in Spleen (PMID 32145629)
- Ethanol promotes the reaction [Estradiol results in increased positive regulation of organ growth], in Pituitary Gland (PMID 29769550)
- ESR2 protein promotes the reaction [Estradiol results in increased positive regulation of p38MAPK cascade], in Blood Vessels, Myocytes, Smooth Muscle (PMID 24347325)
- Estradiol results in increased positive regulation of p38MAPK cascade, in Blood Vessels, Myocytes, Smooth Muscle (PMID 24347325)
- Estradiol results in increased positive regulation of phospholipid metabolic process, in Serum (PMID 29454887)
- [Estradiol results in increased positive regulation of phospholipid metabolic process] which results in increased abundance of Lysophosphatidylcholines, in Serum (PMID 29454887)
- [Estradiol results in increased positive regulation of phospholipid metabolic process] which results in increased abundance of Phosphatidylcholines, in Serum (PMID 29454887)
- [Estradiol results in increased positive regulation of prolactin secretion] which results in increased secretion of PRL protein, in Plasma (PMID 40070087)
- Pergolide inhibits the reaction [[Estradiol results in increased positive regulation of prolactin secretion] which results in increased secretion of PRL protein], in Plasma (PMID 40070087)
- rotigotine inhibits the reaction [[Estradiol results in increased positive regulation of prolactin secretion] which results in increased secretion of PRL protein], in Plasma (PMID 40070087)
- Estradiol inhibits the reaction [Nerve Growth Factors deficiency results in increased positive regulation of reactive oxygen species biosynthetic process], in Hippocampus, Neurons, Cells, Cultured (PMID 10428045)
- Estradiol results in decreased positive regulation of reactive oxygen species biosynthetic process, in Insulin-Secreting Cells, Cell Line (PMID 28180948)
- Fulvestrant inhibits the reaction [Estradiol results in decreased positive regulation of reactive oxygen species biosynthetic process], in Insulin-Secreting Cells, Cell Line (PMID 28180948)
- Estradiol promotes the reaction [bisphenol A results in increased positive regulation of stem cell proliferation], in Prostate, Epithelial Cells, Cells, Cultured (PMID 30387366)
- Estradiol promotes the reaction [Ethinyl Estradiol results in increased positive regulation of stem cell proliferation], in Prostate, Epithelial Cells, Cells, Cultured (PMID 30387366)
- Acetylcysteine inhibits the reaction [Estradiol results in increased positive regulation of superoxide anion generation], in Spermatogonia, Spermatocytes, Spermatids, Cells, Cultured (PMID 15545282)
- Estradiol results in increased positive regulation of superoxide anion generation, in Spermatogonia, Spermatocytes, Spermatids, Cells, Cultured (PMID 15545282)
- Tamoxifen inhibits the reaction [Estradiol results in increased positive regulation of superoxide anion generation], in Spermatogonia, Spermatocytes, Spermatids, Cells, Cultured (PMID 15545282)
- bisphenol A inhibits the reaction [Estradiol results in increased positive regulation of synapse assembly], in Hippocampus, Neurons, Cells, Cultured (PMID 29278848)
- Estradiol results in increased positive regulation of synapse assembly, in Hippocampus, Neurons, Cells, Cultured (PMID 29278848)
- Fulvestrant inhibits the reaction [Estradiol results in increased positive regulation of synapse assembly], in Hippocampus, Neurons, Cells, Cultured (PMID 29278848)
- Estradiol results in increased positive regulation of testosterone secretion, in Serum (PMID 35871495)
- Propylthiouracil inhibits the reaction [Estradiol results in increased positive regulation of testosterone secretion], in Serum (PMID 35871495)
- Estradiol affects progesterone metabolic process, in Serum (PMID 36774993)
- [Estradiol affects progesterone metabolic process] which results in decreased abundance of Progesterone, in Serum (PMID 36774993)
- [Estradiol co-treated with Diethylhexyl Phthalate] affects prolactin secreting cell development, in Pituitary Gland, Cells, Cultured (PMID 34728246)
- Estradiol inhibits the reaction [[Paraquat affects prostaglandin metabolic process] which results in increased abundance of Dinoprostone], in Hippocampus, Neurons, Cells, Cultured (PMID 32738378)
- [BDNF protein co-treated with MF63 compound co-treated with Estradiol] inhibits the reaction [Paraquat results in increased protein oxidation], in Hippocampus, Neurons, Cells, Cultured (PMID 32738378)
- [BDNF protein co-treated with MF63 compound] promotes the reaction [Estradiol inhibits the reaction [Paraquat results in increased protein oxidation]], in Hippocampus, Neurons, Cells, Cultured (PMID 32738378)
- Estradiol inhibits the reaction [Paraquat results in increased protein oxidation], in Hippocampus, Neurons, Cells, Cultured (PMID 31715309, 32738378)
- Estradiol results in increased regulation of body fluid levels, in Uterus (PMID 28341573)
- Progesterone inhibits the reaction [Estradiol results in increased regulation of body fluid levels], in Uterus (PMID 28341573)
- Quercetin inhibits the reaction [Estradiol results in increased regulation of body fluid levels], in Uterus (PMID 28341573)
- Estradiol results in increased regulation of MAPK cascade, in Cells, Cultured (PMID 24231043)
- Estradiol results in increased regulation of MAPK cascade, in Hippocampus, Neurons (PMID 24231043)
- [Soot affects regulation of metabolic process] which results in decreased abundance of Estradiol, in Serum (PMID 31437482)
- Estradiol inhibits the reaction [[Oxygen deficiency co-treated with Oxygen] affects regulation of mitochondrial membrane potential], in Myocytes, Cardiac (PMID 24465521)
- Estradiol affects regulation of morphogenesis of an epithelium, in Uterus (PMID 27463640)
- Estradiol affects regulation of organ growth, in Liver (PMID 32145629)
- bisphenol A inhibits the reaction [Estradiol results in decreased response to ischemia], in Liver (PMID 32319667)
- Estradiol results in decreased response to ischemia, in Liver (PMID 32319667)
- Losartan inhibits the reaction [bisphenol A inhibits the reaction [Estradiol results in decreased response to ischemia]], in Liver (PMID 32319667)
- Estradiol affects response to oxidative stress, in Serum (PMID 35871495)
- Estradiol inhibits the reaction [sodium arsenite affects response to oxidative stress], in Brain (PMID 20633106)
- Propylthiouracil affects the reaction [Estradiol affects response to oxidative stress], in Serum (PMID 35871495)
- [bisphenol A results in increased response to steroid hormone] results in increased susceptibility to [Estradiol co-treated with Testosterone], in Prostate (PMID 30387366)
- [Ethinyl Estradiol results in increased response to steroid hormone] results in increased susceptibility to [Estradiol co-treated with Testosterone], in Prostate (PMID 30387366)
- [bisphenol A co-treated with Estradiol] affects seminiferous tubule development, in Seminiferous Tubules, Epithelial Cells (PMID 35700937)
- Estradiol affects seminiferous tubule development, in Seminiferous Tubules, Epithelial Cells (PMID 35700937)
- Estradiol results in increased sensory perception of pain, in Muscles (PMID 25280432)
- G36 compound inhibits the reaction [Estradiol results in increased sensory perception of pain], in Muscles (PMID 25280432)
- GPER1 protein affects the reaction [Estradiol results in increased sensory perception of pain], in Muscles (PMID 25280432)
- Estradiol results in decreased serotonin receptor signaling pathway, in Paraventricular Hypothalamic Nucleus (PMID 22265196)
- GPER1 protein affects the reaction [Estradiol results in decreased serotonin receptor signaling pathway], in Paraventricular Hypothalamic Nucleus (PMID 22265196)
- Estradiol affects social behavior (PMID 29108778)
- [Estradiol co-treated with Diethylhexyl Phthalate] affects somatotropin secreting cell development, in Pituitary Gland, Cells, Cultured (PMID 34728246)
- Estradiol affects spermatogenesis, in Seminiferous Tubules (PMID 19095743)
- Estradiol affects spermatogenesis, in Testis (PMID 36931579)
- [Estradiol co-treated with Testosterone] results in decreased spermatogenesis, in Testis (PMID 2113863)
- Estradiol promotes the reaction [Testosterone results in decreased spermatogenesis], in Testis (PMID 909588)
- [Testosterone co-treated with Estradiol] promotes the reaction [ethylene dimethanesulfonate results in decreased spermatogenesis], in Testis (PMID 2170315)
- Testosterone inhibits the reaction [[Testosterone co-treated with Estradiol] results in decreased spermatogenesis], in Testis (PMID 2113863)
- Estradiol inhibits the reaction [[Oxygen deficiency co-treated with Oxygen] results in increased superoxide anion generation], in Myocytes, Cardiac (PMID 24465521)
- Estradiol results in decreased superoxide dismutase activity, in Uterus (PMID 32228192)
- Febuxostat inhibits the reaction [Estradiol results in decreased superoxide dismutase activity], in Uterus (PMID 32228192)
- Estradiol results in decreased testosterone biosynthetic process, in Testis (PMID 23788033)
- Estradiol results in increased testosterone secretion, in Testis (PMID 36931579)
- Fulvestrant inhibits the reaction [Estradiol results in increased testosterone secretion], in Testis (PMID 36931579)
- Estradiol affects thyroid hormone metabolic process, in Serum (PMID 32798586, 34464681)
- [Estradiol affects thyroid hormone metabolic process] which results in decreased abundance of Thyroxine, in Serum (PMID 32798586, 34464681)
- [Estradiol affects thyroid hormone metabolic process] which results in increased abundance of Triiodothyronine, in Serum (PMID 32798586, 34464681)
- Estradiol results in decreased tubulobulbar complex, in Spermatids (PMID 19095743)
- Estradiol results in increased uterine epithelium development, in Uterus (PMID 25786527)
- Estradiol results in increased uterine smooth muscle contraction, in Uterus, Cells (PMID 23664861)
- Estradiol results in increased vasodilation, in Leg, Arteries (PMID 9756736)
- Estradiol results in decreased vocalization behavior (PMID 29108778)
